ICE2 (Homo sapiens): relations recorded in Comparative Toxicogenomics Database
Gene-to-gene relations here were derived automatically, often by joining two papers through a shared chemical. They need not mean that one gene acts on the other.

ICE2 has its expression controlled by NOG [PMID 27188386]; PIK3CA [PMID 20453058]; PPARA [PMID 19710929].
ICE2 is affected by (-)-epigallocatechin 3-gallate [PMID 35701726]; Arsenic [PMID 21291286, 25304211]; CGP 52608 [PMID 28238834]; FR900359 [PMID 37730182]; Resveratrol [PMID 23557933]; aflatoxin B1 [PMID 27153756]; belinostat [PMID 27188386]; benzo[a]pyrene [PMID 27901495]; butanal [PMID 26079696]; cadmium atom [PMID 35301059]; caffeine [PMID 35688186]; copper(II) sulfate [PMID 19549813]; coumarin [PMID 35688186]; cyclosporin A [PMID 25562108]; dicrotophos [PMID 28302478]; dorsomorphin [PMID 27188386]; doxorubicin [PMID 29803840]; formaldehyde [PMID 23649840]; geldanamycin [PMID 26705709]; hydrogen peroxide [PMID 18951874]; lead(0) [PMID 28903495]; levonorgestrel [PMID 19074003]; ozone [PMID 35430440]; p-chloromercuribenzoic acid [PMID 26272509, 27188386]; paracetamol [PMID 26690555].
ICE2 is affected by pentanal [PMID 26079696]; phenylmercury acetate [PMID 26272509, 27188386]; pirinixic acid [PMID 19710929]; quercetin [PMID 21632981]; silicon dioxide [PMID 25351596]; testosterone undecanoate [PMID 19074003]; theophylline [PMID 18951874]; valproic acid [PMID 23179753, 24935251, 25979313, 26272509, 27188386, 28001369].
ICE2 is in a complex with RORA.